Relations of Homo sapiens FMN(3-) in Recon X, through Pathway Commons
Pathway Commons derived these pairs by rule from the database's reactions. Any PMIDs belong to those reactions, and may not test the pair.

FMN(3-) is produced from FAD [PMID 1315502]; riboflavin.
FMN(3-) is used to produce FAD [PMID 16643857, 17049878]; riboflavin [PMID 8522318].